maackiain conjugates interconversion (MetaCyc pathway; reactions matched in BKMS-react)

1. malonyl-CoA + (-)-maackiain 3-O-beta-D-glucoside = CoA + (-)-maackiain 3-O-(6-O-malonyl)-beta-D-glucoside
   enzyme: isoflavone-7-O-beta-glucoside 6''-O-malonyltransferase (EC 2.3.1.115)
   note: natural substrates
   ids: KEGG R07754; MetaCyc RXN-4320; BRENDA BS320329
2. (-)-Maackiain + UDP-glucose <=> Trifolirhizin + UDP
   enzyme: isoflavone 7-O-glucosyltransferase (EC 2.4.1.170) [Homo sapiens UGT3A1, UGT3A2; Mus musculus Ugt3a1, Ugt3a2]
   note: natural substrates
   ids: KEGG R07753; MetaCyc RXN-4319
3. (-)-maackiain-3-O-glucoside-6''-malonate + H2O = H+ + malonate + (-)-maackiain-3-O-glucoside
   enzyme: no enzyme assigned
   note: natural substrates
   ids: MetaCyc RXN-4321
4. (-)-maackiain-3-O-glucoside + H2O = (-)-maackiain + D-glucopyranose
   enzyme: no enzyme assigned
   note: natural substrates
   ids: MetaCyc RXN-4322
Gene names in square brackets are Swiss-Prot proteins with that EC number.